Model of complex formation at the ER membrane and downstream signal transfer in ethylene signaling
New paradigm in ethylene signaling. Melanie MA Bisson, et al. Plant Signal Behav. 2011 Jan;6(1):164-166. PMC3122035, F2
